(CHRNA3:CHRNB4)2:CHRNA5 nAChR activated by nicotine. (Human)
GO-CAM causal activity model. Organism: Homo sapiens.
Gene products: CHRNA3, CHRNA5, CHRNB4

Activities:
1. acetylcholine-gated monoatomic cation-selective channel activity, enabled by acetylcholine-gated channel complex (made of CHRNA3, CHRNA5, CHRNB4) [PMID 20881005]
   calcium(2+) (located in extracellular region) => calcium(2+) (located in cytoplasm) [PMID 20881005]
   occurs in: presynaptic membrane [PMID 20881005]
   part of: acetylcholine receptor signaling pathway [PMID 20881005]
   small-molecule activator (+): nicotine